A KEGG ortholog group

Pathways
* Cell cycle (map04110)
* Human T-cell leukemia virus 1 infection (map05166)

Diseases
* Colorectal cancer (H00020)
* Mosaic variegated aneuploidy syndrome (H01288)

Functional classification
* KEGG Orthology (KO) > Brite Hierarchies > Protein families: metabolism > Protein kinases
* KEGG Orthology (KO) > Brite Hierarchies > Protein families: genetic information processing > Chromosome and associated proteins
* Enzymes > 2. Transferases > 2.7  Transferring phosphorus-containing groups > 2.7.11  Protein-serine/threonine kinases > 2.7.11.1  non-specific serine/threonine protein kinase
* Protein kinases > Serine/threonine kinases: Other > BUB family
* Chromosome and associated proteins > Eukaryotic type > Centromeric chromatin formation proteins > SAC (spindle assembly checkpoint) factors > Core SAC proteins

Name of this ortholog: mitotic checkpoint serine/threonine-protein kinase BUB1 beta
KEGG ortholog K06637
Symbol: BUB1B, BUBR1, MAD3L
EC: 2.7.11.1

Genes in model organisms
* Homo sapiens (human): BUB1B
* Mus musculus (house mouse): Bub1b
* Rattus norvegicus (rat): Bub1b
* Danio rerio (zebrafish): bub1bb

References
* Shin HJ et al. Dual roles of human BubR1, a mitotic checkpoint kinase, in the monitoring of chromosomal instability. Cancer Cell 4:483-97 (2003) doi:10.1016/S1535-6108(03)00302-7
* Donadelli R et al. Identification of a novel gene--SSK1--in human endothelial cells exposed to shear stress. Biochem Biophys Res Commun 246:881-7 (1998) PMID:9618306
